hsa-miR-182-5p
Rattus norvegicus, miRTarBase

Content: experimentally tested microRNA to target interactions; genes are those of the organism named

Repressed targets with strong evidence (1):
- Mitf (melanocyte inducing transcription factor): immunohistochemistry, Microarray, qRT-PCR, Western blot; PMID 19167416
